PCGF5 (Homo sapiens): relations recorded in Comparative Toxicogenomics Database
This database curates links between chemicals and genes. Its gene-to-gene pairs are inferred by rule, often only because both genes are linked to the same chemical, so the cited papers may not show a direct effect.

PCGF5 has its expression controlled by NOG [PMID 27188386].
PCGF5 is affected by (-)-demecolcine [PMID 23649840]; 4,4'-sulfonyldiphenol [PMID 31601247]; CGP 52608 [PMID 28238834]; FREE Fe [PMID 20368581]; Gold [PMID 25523186]; Iron [PMID 20368581]; S-(1,2-dichlorovinyl)-L-cysteine [PMID 35811015]; all-trans-retinoic acid [PMID 33167477]; aristolochic acid A [PMID 33212167]; benzo[a]pyrene [PMID 27901495]; benzo[a]pyrene diol epoxide I [PMID 19150397]; bis(2-ethylhexyl) phthalate [PMID 31163220]; bisphenol A [PMID 30903817]; butanal [PMID 26079696]; copper(II) sulfate [PMID 19549813]; dorsomorphin [PMID 27188386]; doxorubicin [PMID 29803840]; formaldehyde [PMID 23649840]; genistein [PMID 25136773]; lipopolysaccharide [PMID 35811015]; methylmercury chloride [PMID 28001369]; nickel atom [PMID 25583101]; nickel sulfate [PMID 22714537]; phenylmercury acetate [PMID 26272509, 27188386]; propanal [PMID 26079696].
PCGF5 is affected by succimer [PMID 26378955]; sunitinib [PMID 31533062]; trichostatin A [PMID 24935251]; triclosan [PMID 30510588]; valproic acid [PMID 23179753, 24383497, 24935251, 25979313, 26272509, 27188386 and 2 more]; vorinostat [PMID 27188386]; zoledronic acid [PMID 20977926].
PCGF5 is in a complex with RORA.